MEGF11 (multiple EGF-like-domains 11)
Signalling relations curated in SPIKE. Organism: Homo sapiens.

Upstream: CREB1 activates (+) MEGF11 by transcription regulation. CREB1 TF target genes [Sherman 2010, PMID 20864035]
Interacts with: ATN1 (Y2H) [PMID 16713569, 17145710]